Circadian Rhythms Coordinated With Gut Microbiota Partially Account for Individual Differences in Hepatitis B-Related Cirrhosis
Circadian Rhythms Coordinated With Gut Microbiota Partially Account for Individual Differences in Hepatitis B-Related Cirrhosis. Tongyao Wang, et al. Front Cell Infect Microbiol. 2022;12:936815. PMC9283756, F2

Schematic figure for the molecular mechanisms of bile acids and farnesoid X receptors (FXR) among gut microbiota, hepatitis B-related cirrhosis and circadian rhythms. As the speed-limiting enzyme in the classic pathway of bile acid synthesis, CYP7A1 can be downregulated by FXR activated by bile acids and fibroblast growth factor (FGF) receptor (FGFR) 4 activated by FGF15. FGF15 is expressed and secreted by intestinal endothelial cells (IECs). FXR activated by bile acids in IECs contributes to the expression of FGF15. Kruppel-like factor 15 (KLF15) give diurnal rhythms to the generation of FGF15. Partial primary bile acids are transformed into secondary bile acids mainly through the 7alpha-dehydroxylation of certain members of gut microbiota. FXR binding with bile acids can upregulate antimicrobial peptides, which can suppress the overgrowth of gut microbiota. Primary and secondary bile acids return to liver via portal system. In liver sinusoidal endothelial cells (LSECs), bile acids can activate the FXR and leading to the upregulation of endothelial nitric oxide synthase (eNOS), increasing the level of NO and decrease the pressure in portal system. Secondary bile acids can activate NF-κB signaling and senescence-associated secretary phenotype (SASP) in hepatic stellate cells (HSCs), thus promoting cirrhosis, while under some circumstances, bile acids can prevent the activation of HSCs by upregulating peroxisome proliferation-associated receptor gamma (PPARγ). FXR binding with bile acids can inhibit the expression of osteopontin in natural killer T (NKT) cells, the interleukin (IL)-6 induced expression of C reactive protein (CRP) in hepatocytes, and the expression of monocyte chemoattractant protein-1 (MCP1) in macrophages. Acetylation of FXR leads to a series of pro-inflammatory issues and impaired substance metabolism, while small ubiquitin-like modifier (SUMO)-ylation of FXR can inhibit the expression of NF-κB pathway-related molecules. FXR can also downregulate the expression of Na+-taurocholate co-transporting polypeptide (NTCP) and perturb the infection of hepatitis B virus (HBV). The transcription of HBV is also regulated differently when FXR is activated by different ligands. Period (Per) and REV-ERBα, as central circadian clock transcription factors, upregulates NTCP and CYP7A1, respectively.

Text mining of the figure suggests these Homo sapiens genes: KLF15, BAS, CRP, CYP7A1, ARX
